Caption: Model of molecular mechanisms underlying inhibition of placental cell proliferation by eutherian NRK and its molecular evolution to acquire this function. NRK is highly expressed in the placenta and underwent rapid molecular evolution during early mammalian evolution. The changes in amino acid sequences in the CNH domain and the middle region conferred plasma membrane localization and CK2 inhibition activities, respectively. Eutherian NRK is localized at the plasma membrane and inhibited CK2, thereby mitigating CK2-dependent inhibition of PTEN, leading to the suppression of AKT signaling and cell proliferation. Through these mechanisms, eutherian NRK played an essential role in normal placental development by preventing hyperplasia of the placenta.
Paper: Placental Mammals Acquired Functional Sequences in NRK for Regulating the CK2–PTEN–AKT Pathway and Placental Cell Proliferation. Beni Lestari, et al. Mol Biol Evol. 2022 Feb;39(2):msab371. PMC8857918, F9
Pathway figure: Placental Mammals Acquired Functional Sequences in NRK for Regulating the CK2–PTEN–AKT Pathway and Placental Cell Proliferation
